Category: inhibitory cofactor
Organism: Homo sapiens
Source: CellChatDB, functional category of intercellular communication
Parent category: receptor regulator

Members (10):
1. APCDD1, BAMBI, ENPP1, HHIP, IL17RD, PTPRB, PTPRF, RNF43, TIE1, ZNRF3